Organism: Homo sapiens

Regulation collected from pathway and interaction resources:
1. CSNK1A1 (Casein kinase I isoform alpha) acts on [this gene product] [HPRD, PhosphoPoint; PMID 12062430]
2. E2F4 (Transcription factor E2F4) regulates transcription of [this gene product] [HTRIdb; PMID 17531812]
3. Binding partners, no direction known: SNAP25 [HPRD, SPIKE; PMID 12062043, 16189514]

Intercellular roles and location: intracellular, transmembrane, transmembrane predicted

Target: SYT9
Identifier: Q86SS6
Protein name: Synaptotagmin-9